estrogen
Metabolism Regulation Maps. Organism: Homo sapiens.

Interactions:
- EP2 [PLASMA MEMBRANE] + prostaglandin E2 [EXTRACELLULAR SPACE] => EP2:prostaglandin E2 [PLASMA MEMBRANE]
- EP2:prostaglandin E2 [PLASMA MEMBRANE] + Galphas:Gbeta:Ggamma [PLASMA MEMBRANE] => EP2:prostaglandin E2:Galphas:Gbeta:Ggamma [PLASMA MEMBRANE]
- EP2:prostaglandin E2:Galphas:Gbeta:Ggamma [PLASMA MEMBRANE] => Ggamma:Gbeta:EP2:prostaglandin E2 [PLASMA MEMBRANE] + Galphas [PLASMA MEMBRANE]
- ADCY [PLASMA MEMBRANE] + Galphas [PLASMA MEMBRANE] => Galphas:ADCY [PLASMA MEMBRANE]
- ATP [CYTOPLASM] => cAMP [CYTOPLASM] + PPi [CYTOPLASM] (catalysed by Galphas:ADCY [PLASMA MEMBRANE])
- 2xPKA-C:2xPKA-R [CYTOPLASM] + cAMP [CYTOPLASM] => 2xPKA-C:2xPKA-R:cAMP [CYTOPLASM]
- 2xPKA-C:2xPKA-R:cAMP [CYTOPLASM] => PKA-C [CYTOPLASM] + 2xPKA-R:cAMP [CYTOPLASM]
- PKA-C [CYTOPLASM] => PKA-C [NUCLEUS]
- CREB [NUCLEUS] + ATP [NUCLEUS] => CREB {phosphorylated} [NUCLEUS] + ADP [NUCLEUS] (catalysed by PKA-C [NUCLEUS])
- CREB {phosphorylated} [NUCLEUS] + CRTC2 [NUCLEUS] => CRTC2:CREB {phosphorylated} [NUCLEUS]
- (synthesis) => StAR mRNA [NUCLEUS] (requires StAR gene [NUCLEUS]; stimulated by CRTC2:CREB {phosphorylated} [NUCLEUS])
- StAR mRNA [NUCLEUS] => StAR mRNA [CYTOPLASM]
- (synthesis) => StAR [CYTOPLASM] (requires StAR mRNA [CYTOPLASM])
- cholesterol [CYTOPLASM] => cholesterol [MITOCHONDRIA] (uncertain step; stimulated by StAR [CYTOPLASM])
- cholesterol [MITOCHONDRIA] => pregnenolone [MITOCHONDRIA] (catalysed by P450scc [MITOCHONDRIA])

Genes: PRKACA, PRKACB, PRKACG, PRKAR1A, PRKAR1B, PRKAR2A, PRKAR2B, CRTC2, CREB1, GNAS, GNB1, GNB2, GNB3, GNB4, GNG2, GNG3, GNG4, GNG5, GNG7, GNG8, GNG10, GNG11, GNG12, GNG13, PTGER2, ADCY1, ADCY2, ADCY3, ADCY4, ADCY5, ADCY6, ADCY7, ADCY8, ADCY9, STAR, CYP11A1

Small molecules and drugs: cAMP, prostaglandin E2, cholesterol, ATP, PPi, pregnenolone, ADP